# References for The Capsular Polysaccharide Exporter (CPS-E) Family (TC 9.A.41)

Sukupolvi-Petty, S., S. Grass, and J.W. St Geme 3rd. (2006). The Haemophilus influenzae Type b hcsA and hcsB gene products facilitate transport of capsular polysaccharide across the outer membrane and are essential for virulence. J. Bacteriol. 188: 3870-3877.